Kinetic measurements of one enzymatic reaction
Bacillus coagulans: xylose isomerase (EC 5.3.1.5), A0A290GAT0. Source: Kinetic studies of Mg(2+)-, Co(2+)- and Mn(2+)-activated D-xylose isomerases (PMID 1831974).
  - forward direction; cofactor Mg2+; rate law Michaelis-Menten; pH 7, 35 °C; kcat/Km(alpha-D-Glucose) 8.3 M^-1 s^-1, kcat 0.462 ± 0.00924 s^-1, Km(alpha-D-Glucose) 0.056 ± 0.0028 M
  - forward direction; cofactor Co2+; rate law Michaelis-Menten; pH 7, 35 °C; Km(alpha-D-Glucose) 0.073 ± 0.00365 M, kcat 2.14 ± 0.043 s^-1, kcat/Km(alpha-D-Glucose) 29 M^-1 s^-1
  - forward direction; cofactor Mn2+; rate law Michaelis-Menten; pH 7, 35 °C; kcat 0.243 ± 0.00486 s^-1, kcat/Km(alpha-D-Glucose) 3.7 M^-1 s^-1, Km(alpha-D-Glucose) 0.065 ± 0.00325 M
Lactobacillus brevis: xylose isomerase (EC 5.3.1.5).
  - forward direction; rate law Michaelis-Menten; pH 6.5, 35 °C; kcat/Km(alpha-D-Glucose) 4.4 M^-1 s^-1, kcat 1.1 ± 0.022 s^-1, Km(alpha-D-Glucose) 0.252 ± 0.0126 M
Lactobacillus brevis: xylose isomerase (EC 5.3.1.5), xylA (P29443). Source: Kinetic studies of Mg(2+)-, Co(2+)- and Mn(2+)-activated D-xylose isomerases (PMID 1831974).
  - forward direction; cofactor Mg2+; rate law Michaelis-Menten; pH 6.5, 35 °C; kcat/Km(alpha-D-Glucose) 1.68 M^-1 s^-1, Km(alpha-D-Glucose) 0.143 ± 0.00715 M, kcat 0.24 ± 0.0048 s^-1
  - forward direction; cofactor Co2+; rate law Michaelis-Menten; pH 6.5, 35 °C; Km(alpha-D-Glucose) 0.158 ± 0.0079 M, kcat 1.22 ± 0.024 s^-1, kcat/Km(alpha-D-Glucose) 7.7 M^-1 s^-1
Lactococcus lactis subsp. lactis: xylose isomerase (EC 5.3.1.5), xylA (Q9CFG7). Source: Kinetic studies of Mg(2+)-, Co(2+)- and Mn(2+)-activated D-xylose isomerases (PMID 1831974).
  - forward direction; cofactor Mg2+; rate law Michaelis-Menten; pH 7.5, 35 °C; kcat 0.42 ± 0.0084 s^-1, Km(alpha-D-Glucose) 0.19 ± 0.0095 M, kcat/Km(alpha-D-Glucose) 2.2 M^-1 s^-1
  - forward direction; cofactor Co2+; rate law Michaelis-Menten; pH 7.5, 35 °C; kcat 2.01 ± 0.04 s^-1, kcat/Km(alpha-D-Glucose) 9.1 M^-1 s^-1, Km(alpha-D-Glucose) 0.221 ± 0.01105 M
  - forward direction; cofactor Mn2+; rate law Michaelis-Menten; pH 7.5, 35 °C; Km(alpha-D-Glucose) 0.385 ± 0.01925 M
Streptomyces sp.: xylose isomerase (EC 5.3.1.5). Source: Kinetic studies of Mg(2+)-, Co(2+)- and Mn(2+)-activated D-xylose isomerases (PMID 1831974).
  - forward direction; cofactor Mg2+; rate law Michaelis-Menten; pH 8, 35 °C; kcat 2.57 ± 0.051 s^-1, Km(alpha-D-Glucose) 0.056 ± 0.0028 M, kcat/Km(alpha-D-Glucose) 46 M^-1 s^-1
  - forward direction; cofactor Co2+; rate law Michaelis-Menten; pH 8, 35 °C; Km(alpha-D-Glucose) 0.144 ± 0.0072 M, kcat 1.63 ± 0.033 s^-1, kcat/Km(alpha-D-Glucose) 11.3 M^-1 s^-1
  - forward direction; cofactor Mn2+; rate law Michaelis-Menten; pH 8, 35 °C; kcat/Km(alpha-D-Glucose) 1.53 M^-1 s^-1, kcat 0.56 ± 0.011 s^-1, Km(alpha-D-Glucose) 0.365 ± 0.0178 M
Streptomyces violaceoruber: xylose isomerase (EC 5.3.1.5).
  - forward direction; rate law Michaelis-Menten; pH 8, 35 °C; Km(alpha-D-Glucose) 0.13 ± 0.0065 M, kcat/Km(alpha-D-Glucose) 11 M^-1 s^-1, kcat 1.43 ± 0.029 s^-1
Streptomyces violaceoruber: xylose isomerase (EC 5.3.1.5), xylA (P14405). Source: Kinetic studies of Mg(2+)-, Co(2+)- and Mn(2+)-activated D-xylose isomerases (PMID 1831974).
  - forward direction; cofactor Mg2+; rate law Michaelis-Menten; pH 8, 35 °C; kcat/Km(alpha-D-Glucose) 37 M^-1 s^-1, kcat 2.35 ± 0.047 s^-1, Km(alpha-D-Glucose) 0.064 ± 0.0032 M
  - forward direction; cofactor Mn2+; rate law Michaelis-Menten; pH 8, 35 °C; kcat 0.3 ± 0.006 s^-1, kcat/Km(alpha-D-Glucose) 0.75 M^-1 s^-1, Km(alpha-D-Glucose) 0.4 ± 0.02 M

Reaction: alpha-D-Glucose <-> D-Fructose (SABIO-RK)
MetaNetX Reaction: MNXR146756